Transcriptional Regulators of Ca2+ Homeostasis
Ca2+ as a therapeutic target in cancer. Scott Gross, et al. Adv Cancer Res. ;148:233-317. PMC7412871, F3

Transcriptional Regulators of Ca2+ Homeostasis. (A) Upon ligand binding to receptors such as GPCR/RTK, Gαq activates PLC to breakdown PIP2 into InsP3 and DAG. InsP3 binds to InsP3R which facilitates Ca2+ release from ER store into the cytosol. DAG activates PKC, which is further activated by increases in cytosolic Ca2+ levels. PKC. PKC, then, facilitates 3 transcription regulating cascades. First, PKC phosphorylates IκK which facilitates the breakdown of p100 into p52 which is an active transcription factor within NFκB pathway. Subsequently, p52/RelB dimer translocates to nucleus, leading to transcription of NFκB-associated genes. Second, PKC activates calcineurin, which complexes with Ca2+/calmodulin regulated protein phosphatase (CaM) to dephosphorylate NFAT. Dephosphorylated NFAT translocates to nucleus to facilitate NFAT-associated genes, including EGR genes among others. Third, PKC phosphorylates Raf, which activates MAPK pathway. ERK translocates to nucleus and binds to Elk1 substrate, facilitating transcription of EGR1, among other MAPK-associated genes. EGR1 activates ER Ca2+ sensor, STIM, which binds to PM Orai Ca2+ channel, which promotes SOCE upon ER Ca2+ store depletion. (B) NFAT protein broken up by regions (NHR-NFAT Homology Region, RHD- Rel-Homology Domain, C-Terminal Domain) which are further broken into sub-domains. NHR consists of Casein Kinase 1 (CK1) binding site, Transactivation Domain (TAD), Calcineurin Docking Sites (CDS1, CDS2), Serine-Rich Regions (SRR1, SRR2), 4 Serine-Rich Motifs (Sp1, Sp2, Sp3, and KTS), a Nuclear Localization Signal (NLS) and Nuclear Export Signal (NES).

Text mining of the figure suggests these Homo sapiens genes: BCR, RELB, ELK1, EGR1, RHD, SP2, NES, CDS2, SP3, CDS1, SP1
